Kulyashov2020 - Genome-Scale Metabolic Model for Geobacillus icigianus (BioModels BIOMD0000001091): Sphingolipid metabolism
Organism: Geobacillus icigianus
1 reaction and 1 gene.
The model assigns no subsystems; reactions are grouped by the KEGG pathway of their KEGG reaction, so a group may be only a fragment of its pathway.

reaction | equation | compartment | EC | gene rule | PMID
R06147: Acylneuraminyl hydrolase | Neu5Ac + Cerebroside ⇌ GM4 + H2O | cytosol | 3.2.1.18 | EP10_18475 | -